Curated chemical-gene interactions, Comparative Toxicogenomics Database
Organism: Homo sapiens

The compound results in decreased expression of mRNA:
- ACACA, ACLY, FASN, FKBP5, KLK3, SREBF1 (PMID 39309439)

The compound results in decreased activity of protein:
- UGT1A1, UGT1A7, UGT1A9, UGT2B15, UGT2B7 (PMID 39278459)

The compound results in decreased expression of protein:
- FASN, MKI67, SREBF1 (PMID 39309439)

Interactions in context:
- ferrostatin-1 inhibits the reaction [the compound results in decreased expression of ACACA mRNA] (PMID 39309439)
- ferrostatin-1 inhibits the reaction [the compound results in decreased expression of ACLY mRNA] (PMID 39309439)
- the compound promotes the reaction [RSL3 compound results in decreased expression of FASN protein] (PMID 39309439)
- ferrostatin-1 inhibits the reaction [the compound results in decreased expression of FASN mRNA] (PMID 39309439)
- ferrostatin-1 inhibits the reaction [the compound results in decreased expression of FASN protein] (PMID 39309439)
- RSL3 compound promotes the reaction [the compound results in decreased expression of FASN protein] (PMID 39309439)
- ferrostatin-1 inhibits the reaction [the compound results in decreased expression of FKBP5 mRNA] (PMID 39309439)
- ferrostatin-1 inhibits the reaction [the compound results in decreased expression of KLK3 mRNA] (PMID 39309439)
- the compound promotes the reaction [RSL3 compound results in decreased expression of MKI67 protein] (PMID 39309439)
- RSL3 compound promotes the reaction [the compound results in decreased expression of MKI67 protein] (PMID 39309439)
- the compound affects the reaction [SLCO1B3 protein results in increased import of Docetaxel] (PMID 38491867)
- the compound inhibits the reaction [SLCO1B3 protein results in increased import of estradiol-17 beta-glucuronide] (PMID 38491867)
- the compound metabolite affects the reaction [SLCO1B3 protein results in increased import of Docetaxel] (PMID 38491867)
- the compound metabolite inhibits the reaction [SLCO1B3 protein results in increased import of estradiol-17 beta-glucuronide] (PMID 38491867)
- the compound promotes the reaction [RSL3 compound results in decreased expression of SREBF1 protein] (PMID 39309439)
- ferrostatin-1 inhibits the reaction [the compound results in decreased expression of SREBF1 mRNA] (PMID 39309439)
- ferrostatin-1 inhibits the reaction [the compound results in decreased expression of SREBF1 protein] (PMID 39309439)
- RSL3 compound promotes the reaction [the compound results in decreased expression of SREBF1 protein] (PMID 39309439)

Effects on cell and tissue processes:
- the compound promotes the reaction [RSL3 compound results in decreased cell growth], in Prostate, Cell Line, Tumor (PMID 39309439)
- the compound results in decreased cell growth, in Prostate, Cell Line, Tumor (PMID 39309439)
- RSL3 compound promotes the reaction [the compound results in decreased cell growth], in Prostate, Cell Line, Tumor (PMID 39309439)
- the compound promotes the reaction [erastin results in decreased cell population proliferation], in Prostate, Cell Line, Tumor (PMID 39309439)
- the compound promotes the reaction [RSL3 compound results in decreased cell population proliferation], in Prostate, Cell Line, Tumor (PMID 39309439)
- the compound results in decreased cell population proliferation, in Prostate, Cell Line, Tumor (PMID 39309439)
- erastin promotes the reaction [the compound results in decreased cell population proliferation], in Prostate, Cell Line, Tumor (PMID 39309439)
- RSL3 compound promotes the reaction [the compound results in decreased cell population proliferation], in Prostate, Cell Line, Tumor (PMID 39309439)
- the compound promotes the reaction [erastin results in decreased cellular metabolic process], in Prostate, Cell Line, Tumor (PMID 39309439)
- the compound promotes the reaction [RSL3 compound results in decreased cellular metabolic process], in Prostate, Cell Line, Tumor (PMID 39309439)
- the compound results in decreased cellular metabolic process, in Prostate, Cell Line, Tumor (PMID 39309439)
- erastin promotes the reaction [the compound results in decreased cellular metabolic process], in Prostate, Cell Line, Tumor (PMID 39309439)
- ferrostatin-1 inhibits the reaction [the compound results in decreased cellular metabolic process], in Prostate, Cell Line, Tumor (PMID 39309439)
- RSL3 compound promotes the reaction [the compound results in decreased cellular metabolic process], in Prostate, Cell Line, Tumor (PMID 39309439)
- the compound promotes the reaction [[RSL3 compound results in increased lipid oxidation] which results in increased abundance of 4-hydroxy-2-nonenal], in Prostate, Cell Line, Tumor (PMID 39309439)
- the compound results in increased lipid oxidation, in Prostate, Cell Line, Tumor (PMID 39309439)
- [the compound results in increased lipid oxidation] which results in increased abundance of 4-hydroxy-2-nonenal, in Prostate, Cell Line, Tumor (PMID 39309439)
- [the compound results in increased lipid oxidation] which results in increased abundance of Malondialdehyde, in Prostate, Cell Line, Tumor (PMID 39309439)
- erastin promotes the reaction [[the compound results in increased lipid oxidation] which results in increased abundance of Malondialdehyde], in Prostate, Cell Line, Tumor (PMID 39309439)
- ferrostatin-1 inhibits the reaction [[the compound results in increased lipid oxidation] which results in increased abundance of Malondialdehyde], in Prostate, Cell Line, Tumor (PMID 39309439)
- RSL3 compound promotes the reaction [[the compound results in increased lipid oxidation] which results in increased abundance of 4-hydroxy-2-nonenal], in Prostate, Cell Line, Tumor (PMID 39309439)
- RSL3 compound promotes the reaction [[the compound results in increased lipid oxidation] which results in increased abundance of Malondialdehyde], in Prostate, Cell Line, Tumor (PMID 39309439)
- the compound affects mitochondrion organization, in Prostate, Cell Line, Tumor, Mitochondria (PMID 39309439)
- the compound results in increased reactive oxygen species metabolic process, in Prostate, Cell Line, Tumor (PMID 39309439)
- [the compound results in increased reactive oxygen species metabolic process] which results in increased abundance of Reactive Oxygen Species, in Prostate, Cell Line, Tumor (PMID 39309439)
- ferrostatin-1 inhibits the reaction [[the compound results in increased reactive oxygen species metabolic process] which results in increased abundance of Reactive Oxygen Species], in Prostate, Cell Line, Tumor (PMID 39309439)

Compound: darolutamide (MeSH C000607739)
